ubiquinol-6 biosynthesis (late decarboxylation) (MetaCyc pathway; reactions matched in BKMS-react)

- polyprenyldihydroxybenzoate methyltransferase (EC 2.1.1.114) [Homo sapiens COQ3; Mus musculus Coq3; Saccharomyces cerevisiae S288C COQ3; Arabidopsis thaliana COQ3]: S-adenosyl-L-methionine + 3,4-dihydroxy-5-all-trans-hexaprenylbenzoate = S-adenosyl-L-homocysteine + 5-all-trans-hexaprenyl-4-hydroxy-3-methoxybenzoate
   note: Coq3; natural substrates
   ids: KEGG R04711; MetaCyc RXN-20172; BRENDA BS407322
- 3-demethylubiquinol 3-O-methyltransferase (EC 2.1.1.64) [Homo sapiens COQ3; Mus musculus Coq3; Saccharomyces cerevisiae S288C COQ3; Escherichia coli K-12 ubiG; Arabidopsis thaliana COQ3]: S-adenosyl-L-methionine + 3-demethylubiquinol-6 = S-adenosyl-L-homocysteine + ubiquinol-6
   note: natural substrates
   ids: MetaCyc RXN3O-102; BRENDA BS407326
- 2-methoxy-6-polyprenyl-1,4-benzoquinol methylase (EC 2.1.1.201) [Homo sapiens COQ5; Mus musculus Coq5; Saccharomyces cerevisiae S288C COQ5; Escherichia coli K-12 ubiE; Arabidopsis thaliana COQ5]: S-adenosyl-L-methionine + 2-all trans-hexaprenyl-6-methoxyhydroquinone = H+ + 2-all-trans-hexaprenyl-6-methoxy-3-methyl-1,4-benzoquinol + S-adenosyl-L-homocysteine
   note: natural substrates
   ids: MetaCyc RXN3O-54
- 4-hydroxybenzoate polyprenyltransferase (EC 2.5.1.39) [Homo sapiens COQ2, UBIAD1; Mus musculus Coq2, Ubiad1; Saccharomyces cerevisiae S288C COQ2; Escherichia coli K-12 ubiA; Arabidopsis thaliana PPT1]: all-trans-Hexaprenyl diphosphate + 4-Hydroxybenzoate <=> 3-Hexaprenyl-4-hydroxybenzoate + Diphosphate
   note: Coq2; natural substrates
   ids: KEGG R05616; MetaCyc RXN-9003
-  (EC 4.1.1); no enzyme assigned: 3-Hexaprenyl-4-hydroxy-5-methoxybenzoate <=> 2-Hexaprenyl-6-methoxyphenol + CO2
   note: enzyme not yet characterized; natural substrates
   ids: KEGG R06866; MetaCyc RXN3O-73
-  (EC 1.14.13): 2-all trans-hexaprenyl-6-methoxyphenol + dioxygen + NADPH + H+ = 2-all trans-hexaprenyl-6-methoxyhydroquinone + H2O + NADP+
   note: natural substrates
   ids: MetaCyc RXN3O-12
-  (EC 1.14.15.M7): 4-hydroxy-3-hexaprenylbenzoate + dioxygen + reduced ferredoxin [iron-sulfur] cluster + H+ = 3-all trans-hexaprenyl-4,5-dihydroxybenzoate + H2O + oxidized ferredoxin [iron-sulfur] cluster
   note: natural substrates, generic, protein
   ids: MetaCyc RXN3O-58
- 3-demethoxyubiquinol 3-hydroxylase (EC 1.14.99.60) [Saccharomyces cerevisiae S288C CAT5; Escherichia coli K-12 ubiF]: 2-all-trans-hexaprenyl-6-methoxy-3-methyl-1,4-benzoquinol + dioxygen + reduced two electron carrier = 3-demethylubiquinol-6 + H2O + oxidized electron carrier
   note: natural substrates, generic
   ids: MetaCyc RXN3O-75
Gene names in square brackets are Swiss-Prot proteins with that EC number.